Curated chemical-gene interactions, Comparative Toxicogenomics Database
Organism: Rattus norvegicus

The compound binds to protein:
- Ar (PMID 14565775)

The compound results in increased activity of protein:
- Esr1 (PMID 11750080)

Compound: Norethindrone (MeSH D009640)
